Target: TRBJ1-3
Organism: Homo sapiens
Identifier: A0A0J9YWP8
Protein name: T cell receptor beta joining 1-3

Regulation collected from pathway and interaction resources:
FOXP3 (Forkhead box protein P3) regulates transcription of TRBJ1-3 [HTRIdb; PMID 20554955]

Intercellular roles and location: plasma membrane, receptor